EC 2.1.1.88: 8-hydroxyquercetin 8-O-methyltransferase

Other names: 8-hydroxyquercitin 8-O-methyltransferase; flavonol 8-O-methyltransferase
Class: Transferases (EC 2.-.-.-) > Transferring one-carbon groups (EC 2.1.-.-) > Methyltransferases (EC 2.1.1.-)
Reaction catalysed:
- 3,3',4',5,7,8-hexahydroxyflavone + S-adenosyl-L-methionine = 3,3',4',5,7-pentahydroxy-8-methoxyflavone + S-adenosyl-L-homocysteine + H(+)
Rhea reactions: 3,3',4',5,7,8-hexahydroxyflavone + S-adenosyl-L-methionine = 3,3',4',5,7-pentahydroxy-8-methoxyflavone + S-adenosyl-L-homocysteine + H(+) (RHEA:16593)
Comments:
- Also acts on 8-hydroxykaempferol, but not on the glycosides of 8-hydroxyflavonols.
- An enzyme from the flower buds of Lotus corniculatus.
Pathways recorded on its proteins:
- Flavonoid metabolism (1)

Swiss-Prot proteins (1 in 1 organisms):
- Mentha piperita (Peppermint) (Mentha aquatica x Mentha spicata): OMT2 (Q6VMW0)
